Reaction: 71-dihydroxychlorophyllide a + NADP(+) + H2O = 7(1)-hydroxychlorophyllide a + O2 + NADPH
Not balanced or not checked.
Compounds:
- 71-dihydroxychlorophyllide a (MNXM1100562; seedM:cpd32864), C35H34MgN4O7, charge -1, SMILES C=CC1=C2C=C3C(C(O)O)=C(CC)C4=CC5=C(C)C6=C7C(=C8[C@@H](CCC(=O)[O-])[C@H](C)C9=CC(=C1C)N2[Mg](N57)(N98)~N43)[C@@H](C(=O)OC)C6=O
- NADP(+) (MNXM5; chebi:58349), C21H25N7O17P3, charge -3, SMILES NC(=O)C1=CC=C[N+]([C@@H]2O[C@H](COP(=O)([O-])OP(=O)([O-])OC[C@H]3O[C@@H](N4C=NC5=C4N=CN=C5N)[C@H](OP(=O)([O-])[O-])[C@@H]3O)[C@@H](O)[C@H]2O)=C1
- H2O (WATER; mnx:WATER), H2O, charge 0, SMILES [H]O[H]
- 7(1)-hydroxychlorophyllide a (MNXM1107778; chebi:48396), C35H34MgN4O6, charge 0, SMILES C=CC1=C(C)/C2=C/C3=N/C(=C4\C5=C(C(=O)[C@@H]4C(=O)OC)C(C)=C4/C=C6\N=C(/C=C/1N2[Mg]N45)C(CO)=C6CC)[C@@H](CCC(=O)O)[C@@H]3C
- O2 (MNXM735438; chebi:15379), O2, charge 0, SMILES O=O
- NADPH (MNXM738702; chebi:57783), C21H26N7O17P3, charge -4, SMILES NC(=O)C1=CN([C@@H]2O[C@H](COP(=O)([O-])OP(=O)([O-])OC[C@H]3O[C@@H](N4C=NC5=C4N=CN=C5N)[C@H](OP(=O)([O-])[O-])[C@@H]3O)[C@@H](O)[C@H]2O)C=CC1

The same reaction in each source database:
- ModelSEED: NADPH + O2 + 7-Hydroxychlorophyllide a = H2O + NADP + 71-dihydroxychlorophyllide a

Names: 71-hydroxychlorophyllide a monooxygenase

Source identifiers: ModelSEED rxn40572
MetaNetX MNXR183549
